Reaction: L-aspartate (MNXM1364497) + O2 (MNXM735438) = Iminoaspartate (MNXM1370457) + H2O2 (MNXM732620)
Mass and charge balanced.

The same reaction in each source database:
- ModelSEED: O2 + L-Aspartate = H2O2 + Iminoaspartate

Names: L-aspartate:oxygen oxidoreductase; AO; L-aspartate oxidase; Laspo; NadB; R00481; l-aspartate oxidase (producing iminoaspartate); L-ASPARTATE-OXID-RXN.d
EC numbers: 1.4.3.16 (L-aspartate oxidase)
Source identifiers: ModelSEED rxn00338, ModelSEED rxn20003
MetaNetX MNXR198895
